MNXR174386: capsular polysaccharide galactohydrolase

Reaction: Gal-alpha(1->3)-[GlcA-beta(1->2)-Man]-alpha(1->3)-Gal = H2O
Not balanced or not checked.
EC numbers: 3.2.1.87 (capsular-polysaccharide endo-1,3-alpha-galactosidase)

The same reaction in each source database:
- ModelSEED rxn18002 (capsular polysaccharide galactohydrolase; 3.2.1.87-RXN.c; Aerobacter-capsular-polysaccharide galactohydrolase; capsular-polysaccharide endo-1,3-alpha-galactosidase; polysaccharide depolymerase): H2O = Gal-1->2-(GlcUA-1->2)-Man-1->3-Gal
